Relations of Homo sapiens TSHZ2 in Comparative Toxicogenomics Database, through Pathway Commons
This database curates links between chemicals and genes. Its gene-to-gene pairs are inferred by rule, often only because both genes are linked to the same chemical, so the cited papers may not show a direct effect.

TSHZ2 has its expression controlled by NOG [PMID 27188386].
TSHZ2 is affected by 2-methylcholine [PMID 21179406]; 8-Br-cAMP [PMID 20147733]; Aflatoxin B2 alpha [PMID 30157460]; Manganese [PMID 17175027]; N(alpha)-methyl-L-tryptophan [PMID 31054353]; aflatoxin B1 [PMID 19770486, 22100608, 27153756, 30157460]; all-trans-retinoic acid [PMID 21934132]; benzo[a]pyrene [PMID 19770486, 20106945, 21715664, 27901495, 30157460]; benzo[e]pyrene [PMID 30157460]; bis(2-ethylhexyl) phthalate [PMID 31163220]; coumarin [PMID 35688186]; dexamethasone [PMID 25047013, 34464682]; dioxygen [PMID 17175027]; dorsomorphin [PMID 27188386]; doxorubicin [PMID 29803840]; entinostat [PMID 26272509, 27188386]; ethylparaben [PMID 37690743]; hydroquinone O-beta-D-glucopyranoside [PMID 17103032]; lead(0) [PMID 19921347]; manganese(II) chloride [PMID 17175027]; methapyrilene [PMID 30157460]; methotrexate [PMID 24449571]; methylmercury chloride [PMID 28001369]; panobinostat [PMID 27188386]; phenylmercury acetate [PMID 26272509, 27188386].
TSHZ2 is affected by sulforaphane [PMID 31838189]; sunitinib [PMID 31533062]; temozolomide [PMID 31758290]; trichostatin A [PMID 24935251]; valproic acid [PMID 19101580, 23179753, 25979313, 26272509, 27188386, 28001369 and 1 more].